TEK (TEK tyrosine kinase, endothelial)
Signalling relations curated in SPIKE. Organism: Homo sapiens.

- Member of: RTKs (family)
- Upstream: HHEX regulates (effect not stated) TEK by transcription regulation [Nakagawa 2003, PMID 12588764]
- Interacts with: PTPRU [PMID 19167335]; PTPRJ [PMID 19167335]; PTPRB [PMID 19167335]; PTPRG [PMID 19167335]; PTPN12 [PMID 19167335]; PTPRC [PMID 19167335]